Relations of Homo sapiens LINC01068 in Comparative Toxicogenomics Database, through Pathway Commons

LINC01068 is affected by Lactic Acid [PMID 30851411].